One subsystem of iEC1349_Crooks, a genome-scale metabolic model of Escherichia coli ATCC 8739: 2 reactions and 1 gene.
The model file names no subsystems; reactions are grouped by the subsystem or pathway that their identifiers have in BiGG, VMH, KEGG or MetaCyc, so a group may be only a fragment of its pathway.

reaction | equation | compartment | EC | gene rule | PMID
D Galactosamine 6 phosphate isomerase | N Acetyl D galactosamine 6 phosphate + H2O -> D Galactosamine 6 phosphate + Ammonium | cytosol | - | ECOLC_RS02960 | -
N Acetyl D Galactosamine 6 phosphate isomerase | D Galactosamine 6 phosphate + H2O -> Ammonium + D-Tagatose 6-phosphate | cytosol | 5.3.1.- | ECOLC_RS02960 | -

Subsystem: Alternate Carbon source